Reaction catalysed:
- L-aspartate + O2 = iminosuccinate + H2O2
Rhea reactions: L-aspartate + O2 = iminosuccinate + H2O2 (RHEA:25876)
Cofactors recorded on its proteins: FAD (43)
Pathways recorded on its proteins:
- Cofactor biosynthesis; NAD(+) biosynthesis; iminoaspartate from L-aspartate (oxidase route) (43)
- Alkaloid biosynthesis; nicotine biosynthesis (2)

Swiss-Prot proteins (43 in 41 organisms):
- Acinetobacter baylyi (strain ATCC 33305 / BD413 / ADP1): nadB (Q6F9B6)
- Agrobacterium fabrum (strain C58 / ATCC 33970) (Agrobacterium tumefaciens (strain C58)): nadB (Q8U8J4)
- Aquifex aeolicus (strain VF5): nadB (O66973)
- Arabidopsis thaliana (Mouse-ear cress): AO (Q94AY1)
- Bacillus subtilis (strain 168): nadB (P38032)
- Caulobacter vibrioides (strain ATCC 19089 / CIP 103742 / CB 15) (Caulobacter crescentus): nadB (Q9A4C3)
- Clostridium acetobutylicum (strain ATCC 824 / DSM 792 / JCM 1419 / IAM 19013 / LMG 5710 / NBRC 13948 / NRRL B-527 / VKM B-1787 / 2291 / W): nadB (Q97K95)
- Clostridium perfringens (strain 13 / Type A): nadB (Q8XNE2)
- Escherichia coli (strain K12): nadB (P10902)
- Escherichia coli O157:H7: nadB (Q8XA23)
- Halalkalibacterium halodurans (strain ATCC BAA-125 / DSM 18197 / FERM 7344 / JCM 9153 / C-125) (Bacillus halodurans): nadB (Q9KDJ5)
- Halobacterium salinarum (strain ATCC 700922 / JCM 11081 / NRC-1) (Halobacterium halobium): nadB (Q9HNZ0)
- Listeria innocua serovar 6a (strain ATCC BAA-680 / CLIP 11262): nadB (Q929Z2)
- Listeria monocytogenes serovar 1/2a (strain ATCC BAA-679 / EGD-e): nadB (Q8Y5N4)
- Mesorhizobium japonicum (strain LMG 29417 / CECT 9101 / MAFF 303099) (Mesorhizobium loti (strain MAFF 303099)): nadB (Q98AV8)
- Mycobacterium bovis (strain ATCC BAA-935 / AF2122/97): nadB (P65500)
- Mycobacterium leprae (strain TN): nadB (Q49617)
- Mycobacterium tuberculosis (strain ATCC 25618 / H37Rv): nadB (P9WJJ9)
- Mycobacterium tuberculosis (strain CDC 1551 / Oshkosh): nadB (P9WJJ8)
- Neisseria meningitidis serogroup A / serotype 4A (strain DSM 15465 / Z2491): nadB (Q9JSX4)
- Neisseria meningitidis serogroup B (strain ATCC BAA-335 / MC58): nadB (Q9K107)
- Nicotiana tabacum (Common tobacco): AO-2A (A0A1S3YEG8), AO-2B (A0A1S4BJT3)
- Nostoc sp. (strain PCC 7120 / SAG 25.82 / UTEX 2576): nadB (Q8YXJ6)
- Oryza sativa subsp. japonica (Rice): Os02g0134400 (Q6Z836)
- Pseudomonas aeruginosa (strain ATCC 15692 / DSM 22644 / CIP 104116 / JCM 14847 / LMG 12228 / 1C / PRS 101 / PAO1): nadB (Q51363)
- Pyrococcus abyssi (strain GE5 / Orsay): nadB (Q9V2R0)
- Pyrococcus furiosus (strain ATCC 43587 / DSM 3638 / JCM 8422 / Vc1): nadB (Q8TZL4)
- Pyrococcus horikoshii (strain ATCC 700860 / DSM 12428 / JCM 9974 / NBRC 100139 / OT-3): nadB (O57765)
- Ralstonia nicotianae (strain ATCC BAA-1114 / GMI1000) (Ralstonia solanacearum): nadB1 (Q8XWM7), nadB2 (Q8XQG4)
- Rhizobium meliloti (strain 1021) (Ensifer meliloti) (Sinorhizobium meliloti): nadB (Q92R32)
- Rhodospirillum rubrum: nadB (Q59767)
- Saccharolobus solfataricus (strain ATCC 35092 / DSM 1617 / JCM 11322 / P2) (Sulfolobus solfataricus): nadB (Q97ZC5)
- Salmonella typhi: nadB (Q8Z4K0)
- Salmonella typhimurium (strain LT2 / SGSC1412 / ATCC 700720): nadB (Q8ZMX9)
- Streptomyces coelicolor (strain ATCC BAA-471 / A3(2) / M145): nadB (Q9X8N8)
- Sulfurisphaera tokodaii (strain DSM 16993 / JCM 10545 / NBRC 100140 / 7) (Sulfolobus tokodaii): nadB (Q972D2)
- Synechocystis sp. (strain ATCC 27184 / PCC 6803 / Kazusa): nadB (P74562)
- Vibrio cholerae serotype O1 (strain ATCC 39315 / El Tor Inaba N16961): nadB (Q9KPA4)
- Xylella fastidiosa (strain 9a5c): nadB (Q9PC57)
- Xylella fastidiosa (strain Temecula1 / ATCC 700964): nadB (Q87D19)
- Yersinia pestis: nadB (Q8ZD80)

This is EC 1.4.3.16, L-aspartate oxidase.
Other names: LASPO
Class: Oxidoreductases (EC 1.-.-.-) > Acting on the CH-NH2 group of donors (EC 1.4.-.-) > With oxygen as acceptor (EC 1.4.3.-)
Comments:
- L-Aspartate oxidase catalyzes the first step in the de novo biosynthesis of NAD(+) in some bacteria.
- O2 can be replaced by fumarate as electron acceptor, yielding succinate.
- The ability of the enzyme to use both O2 and fumarate in cofactor reoxidation enables it to function under both aerobic and anaerobic conditions.
- Iminosuccinate can either be hydrolyzed to form oxaloacetate and NH3 or can be used by EC 2.5.1.72 in the production of quinolinate.
